Pathway: gluconeogenesis
Organism: Synechococcus sp. (strain WH7803)

Class: Carbohydrate biosynthesis

Member: Triosephosphate isomerase, gene tpiA (SynWH7803_1435), UniProt A5GLP6, EC 5.3.1.1
  D-glyceraldehyde 3-phosphate = dihydroxyacetone phosphate [RHEA:18585]
  Location: Cytoplasm
  Function: Involved in the gluconeogenesis. Catalyzes stereospecifically the conversion of dihydroxyacetone phosphate (DHAP) to D-glyceraldehyde-3-phosphate (G3P).
  Evidence for the pathway: by sequence model
